A biosynthetic gene cluster
Organism: Streptomyces marianii ICN19 (NCBI taxon 1817406)
Biosynthetic class: ribosomal, RiPP (RiPP type Thiopeptide)
Locus: VAWE01000001.1, positions 649129-664941. Evidence linking the locus to the compound: Homology-based prediction [doi:10.1038/s41429-018-0115-2]
Annotation: completeness complete, quality low, entry pending.

Genes, in cluster order
- FEF34_02970 (TLQ42318.1; 58 aa, + strand): thiazolylpeptide-type bacteriocin
- FEF34_02975 (TLQ42319.1; 654 aa, - strand): TOMM precursor leader peptide-binding protein. predicted role: biosynthetic; domains YcaO, TIGR03604
- FEF34_02980 (TLQ42320.1; 250 aa, - strand): ABC transporter permease. predicted role: transport
- FEF34_02985 (TLQ42321.1; 309 aa, - strand): ABC transporter ATP-binding protein. predicted role: transport
- FEF34_02990 (TLQ42322.1; 417 aa, - strand): M50 family metallopeptidase
- FEF34_02995 (TLQ47976.1; 359 aa, - strand): lantibiotic biosynthesis protein. predicted role: biosynthetic; domains Lant_dehydr_C
- FEF34_03000 (TLQ47977.1; 956 aa, - strand): lantibiotic dehydratase. predicted role: biosynthetic; domains Lant_dehydr_N
- FEF34_03005 (TLQ42323.1; 567 aa, - strand): nitroreductase. predicted role: biosynthetic; domains PF00881
- FEF34_03010 (TLQ47978.1; 668 aa, - strand): TOMM precursor leader peptide-binding protein. predicted role: biosynthetic; domains TIGR03604, YcaO
- FEF34_03015 (TLQ47979.1; 735 aa, - strand): TOMM precursor leader peptide-binding protein. predicted role: biosynthetic; domains Thiopeptide_F_RRE, Heterocycloanthracin_C_RRE, YcaO

References: doi:10.1038/s41429-018-0115-2

This cluster makes Ala-geninthiocin (MIBiG BGC0003062).

Compounds
- Ala-geninthiocin: C50H49N15O14S, 1115.3304 Da; class Macrocyclic; moieties trisubstituted pyridine; SMILES CC=C1C2=NC(=CO2)C(=O)NC(=C)C(=O)N[C@H](C(=O)NC(=C)C3=NC(=C(O3)C)C(=O)NC(=C)C(=O)NC(=C)C4=NC(=CO4)C5=C(C=CC(=N5)C(=O)NC(=C)C(=O)NC(=C)C(=O)N)C6=NC(=CS6)C(=O)N[C@H](C(=O)N1)[C@@H](C)O)C(C)C; bioactivity: antibacterial at 0.2 µg/mL, cytotoxic at 6.0 nanomolar; structure evidence: Mass spectrometry [doi:10.1038/s41429-018-0115-2]; NMR [doi:10.1038/s41429-018-0115-2]; database ids npatlas:NPA024884